Developments in Genetics: Better Management of Ovarian Cancer Patients
Developments in Genetics: Better Management of Ovarian Cancer Patients. Ovidiu-Virgil Maioru, et al. Int J Mol Sci. 2023 Nov;24(21). PMC10647767, F7

Notch pathway

Automatic matches of the figure's words to Homo sapiens gene names (unchecked): PSMB6, YY1, DLL1, NOTCH1, NOTCH2, NOTCH3, NOTCH4, RBPJ, CS, RRBP1, HES1, HES2, HES3, HES4, HES5, HES6, HES7
